Ets1 (Ets proto-oncogene 1, transcription factor)
Mus musculus, TRRUST v2

Content: regulatory links found by sentence-based text mining and checked by hand

Activated targets (38):
- Angpt2 (angiopoietin 2): PMID 17287278, 18720385
- Anpep (alanyl aminopeptidase, membrane): PMID 9786929
- Bmp4 (bone morphogenetic protein 4): PMID 15695386
- Ccl2 (C-C motif chemokine ligand 2): PMID 21372295, 16888027
- Ccn2 (cellular communication network factor 2): PMID 16469114
- Cd3d (CD3 antigen, delta polypeptide): PMID 12324448
- Cd4 (CD4 antigen): PMID 8356078
- Cdkn2a (cyclin dependent kinase inhibitor 2A): PMID 11234019, 15520862
- Csf1r (colony stimulating factor 1 receptor): PMID 7964503
- Csf3r (colony stimulating factor 3 receptor): PMID 7964503
- Erg (ETS transcription factor): PMID 7731694
- Fli1 (Fli1 proto-oncogene, ETS transcription factor): PMID 19829305
- Hmox1 (heme oxygenase 1): PMID 15590657
- Ighm (immunoglobulin heavy constant mu): PMID 8754855
- Ikzf1 (IKAROS family zinc finger 1): PMID 25301737
- Il5 (interleukin 5): PMID 16373364
- Il7r (interleukin 7 receptor): PMID 21148801
- Itga2b (integrin alpha 2b): PMID 10210321
- Kdr (kinase insert domain protein receptor): PMID 11049987, 12464608
- Mir126a (microRNA 126a): PMID 20671229
- Mmp13 (matrix metallopeptidase 13): PMID 9178763
- Mmp1a (matrix metallopeptidase 1a (interstitial collagenase)): PMID 17283078, 10949659, 11556732
- Npr1 (natriuretic peptide receptor 1): PMID 16517010, 19487584, 20864529, 18651838
- Nr2f1 (nuclear receptor subfamily 2, group F, member 1): PMID 11784326
- Oprd1 (opioid receptor, delta 1): PMID 11583993
- Pcyt1a (phosphate cytidylyltransferase 1, choline, alpha isoform): PMID 19168148, 16157598
- Pf4 (platelet factor 4): PMID 12609849
- Ptgs2 (prostaglandin-endoperoxide synthase 2): PMID 12695520
- Retnla (resistin like alpha): PMID 17127463
- Rnf11 (ring finger protein 11): PMID 15707580
- Runx2 (runt related transcription factor 2): PMID 12560895
- Sell (selectin, lymphocyte): PMID 19041738
- Serpinb5 (serine (or cysteine) peptidase inhibitor, clade B, member 5): PMID 21187389
- Spp1 (secreted phosphoprotein 1): PMID 16670084
- Tgfbr2 (transforming growth factor, beta receptor II): PMID 14976186
- Tlr4 (toll-like receptor 4): PMID 15537384
- Vwf (Von Willebrand factor): PMID 10210321
- Zeb1 (zinc finger E-box binding homeobox 1): PMID 17615296, 21317430

Repressed targets (2):
- Il10 (interleukin 10): PMID 22266280
- Prdm1 (PR domain containing 1, with ZNF domain): PMID 24019486

Targets, direction not stated (19):
- Runx3 (runt related transcription factor 3): PMID 19917777
- Emsy (EMSY, BRCA2-interacting transcriptional repressor): PMID 24582497
- Mmp9 (matrix metallopeptidase 9): PMID 10949659
- Foxp3 (forkhead box P3): PMID 20574810
- Nos3 (nitric oxide synthase 3, endothelial cell): PMID 15180995
- Nr2f2 (nuclear receptor subfamily 2, group F, member 2): PMID 15541767
- Thbd (thrombomodulin): PMID 19091791
- Krt8 (keratin 8): PMID 7683460
- Fos (Fos proto-oncogene, AP-1 transcription factor subunit): PMID 8016110
- Mmp3 (matrix metallopeptidase 3): PMID 10949659
- Ltbr (lymphotoxin B receptor): PMID 22742857
- Timp1 (tissue inhibitor of metalloproteinase 1): PMID 8557686
- Vegfa (vascular endothelial growth factor A): PMID 12119294
- Egr1 (early growth response 1): PMID 9207063
- Cdh5 (cadherin 5): PMID 10828886
- Tbx21 (T-box 21): PMID 22438254
- Sh2d1a (SH2 domain containing 1A): PMID 15459902
- Met (met proto-oncogene, receptor tyrosine kinase): PMID 14760865
- Ebf1 (early B cell factor 1): PMID 17101802
